CellML model, repository ModelEngineering/ExplorerSB: Kinetic Model for the Sensory Control of Sporulation in Physarum polycephalum

Publication: PMID 12750324

This is the original unchecked version of the model imported from the previous CellML model repository, 24-Jan-2006.
Complementation is the production of a wildtype phenotype when two recessive mutant alleles are combined in the same genotype. In fungi complementation can arise when two mutant cells form to produce a heterokaryon. In such heterokaryons two nuclear populations mix, providing the biochemical basis for the complementation effect.
In the Marwan 2003 publication described here, the author uses the photosensory control of sporulation in the protist Physarum polycephalum as an example of how complementation in a heterokaryon can create a wildtype phenotype. Marwan also investigates how such a process can depend on the time-dependent physiological state adopted after pathway activation by one of the mutant fusion partners.
The kinetic model of this process can be seen in below. Two inputs, light of the far-red wavelength and glucose, control the devlopmental switch network through formation of the sporulation signal S. Photoreceptor and glucose sensor dependent pathways are integrated by a mechanism which behaves like a logic AND gate. Transcription of gene S is repressed by the product of gene V, while the transcription of gene V is reiprocally repressed by the product of gene S.
The model has been described here in CellML (the raw CellML description of the Marwan 2003 model can be downloaded in various formats as described in ).
The complete original paper reference is cited below:
Theory of Time-Resolved Somatic Complementation and Its Use to Explore the Sporulation Control Network in Physarum polycephalum , Wolfgang Marwan, 2003, Genetics , 164, 105-115. (Full text (HTML) and PDF versions of the article are available on the Genetics website.) PubMed ID: 12750324

Component Pfr
  values: Pfr = 10 micromolar
  d(Pfr)/dtime = Ir_sigma_r_phi_r * Pr - Ifr_sigma_fr_phi_fr * Pfr
Component Pr
  values: Pr = 0 micromolar, kd = 0.1 first order rate constant
  d(Pr)/dtime = Ifr_sigma_fr_phi_fr * Pr - (Ir_sigma_r_phi_r * Pr + kd * Pr)
Component Xi
  values: Xi = 6 micromolar
  d(Xi)/dtime = kai * Xa - kia * Pr * Xi
Component Xa
  values: Xa = 0 micromolar
  d(Xa)/dtime = kia * Pr * Xi - kai * Xa
Component prepreS
  values: prepreS = 200 micromolar
  d(prepreS)/dtime = -kx * Xa * prepreS
Component preS
  values: preS = 0 micromolar
  d(preS)/dtime = kx * Xa * prepreS - ky * Ya * preS
Component S
  values: S = 0 micromolar, alpha1 = 30 micromolar
  d(S)/dtime = ky * Ya * preS + alpha1 / (1 + V^3) - S
Component V
  values: V = 50 micromolar, alpha2 = 50 micromolar
  d(V)/dtime = alpha2 / (1 + S^3) - V
Component Ya
  values: Ya = 0.9 micromolar, kG = 0.1 second order rate constant
  d(Ya)/dtime = -kG * glucose * Ya
Component model_parameters
  values: Ifr_sigma_fr_phi_fr = 0.1, Ir_sigma_r_phi_r = 0, kia = 0.1 second order rate constant, kai = 0.8 first order rate constant, kx = 0.2 second order rate constant, ky = 1 second order rate constant, glucose = 1 micromolar